Ortholog: cytochrome P450 family 36 subfamily A1
KEGG ortholog K17958
Symbol: CYP36A1

Genes in model organisms
- Caenorhabditis elegans (nematode): cyp-36A1
